Automatic matches of the figure's words to Homo sapiens gene names (unchecked): F2, VWF, PC, MTHFR, COL1A1, COL2A1, IL23R

Caption: LCPD pathogenesis is complex since multiple mechanisms are affected. Description of results of this study (metabolites and polymorphisms). Different etiological factors will share a common pathogenic pathway that triggers LCPD. The markers not associated with patients with LCPD are shown in red, in blue and/or ★, the associated with patients with LCPD are shown; orange arrows indicate direct alterations present in our population. In black, the markers are described in other studies. Black arrows and dotted lines represent direct alterations described by other authors. TT: Thrombin Time; APTT: Activated Partial Thromboplastin Time; PT: Prothrombin Time; F: coagulation factor: I, II, V, VII, VIII, IX, X, and XI. VWF: Von Willebrand Factor; Hcy: Homocysteine; PC: Protein C; AT: Antithrombin; PAI-1: Plasminogen Activator Inhibitor-1; MTHFR: Methylenetetrahydrofolate reductase; eNOS: Endothelial nitric oxide synthase; OPG: Osteoprotegerin; RANK: Receptor Activator of Nuclear Factor κ B; RANKL: Receptor Activator of Nuclear Factor κB Ligand; TNF-α: Tumor necrosis factor alpha; COL1A1: Collagen type I alpha 1 chain; COL2A1: Collagen type II alpha 1; IL: Interleukin; IL-23R: IL-23 receptor; SSI: Systemic Immunoinflammation Index; N/L R: Neutrophil lymphocyte ratio; ↗: Increases. ↘: Decreases
Paper: Association of IL-23R rs1569922 and Other Probable Frequent Etiological Factors with Legg–Calvé–Perthes Disease in Mexican Patients. Armando Odiseo Rodríguez-Olivas, et al. Genes (Basel). 2025 Oct;16(10). PMC12563869, F6
Pathway figure: LCPD pathogenesis is complex since multiple mechanisms are affected
